A biochemical reaction

Equation
ATP + Propanoate <=> ADP + Propanoyl phosphate

Compounds
* ATP (C00002, C10H16N5O13P3)
* ADP (C00008, C10H15N5O10P2)
* Propanoate (C00163, C3H6O2)
* Propanoyl phosphate (C02876, C3H7O5P)

Substrate-product pairs
* ATP / ADP (RC00002)
* Propanoate / Propanoyl phosphate (RC00043)

Pathways
* Propanoate metabolism (map00640)
* Metabolic pathways (map01100)

This reaction is ATP:propanoate phosphotransferase.
KEGG reaction R01353

Enzymes
* acetate kinase (EC 2.7.2.1)
* propionate kinase (EC 2.7.2.15)

Orthologs
* acetate kinase (ackA, K00925): E. coli ackA
* propionate kinase (tdcD, K00932): E. coli tdcD
* propionate kinase (pduW, K19697)

Cross-references
* RHEA: 23151

References
* Hesslinger C et al. Novel keto acid formate-lyase and propionate kinase enzymes are components of an anaerobic pathway in Escherichia coli that degrades L-threonine to propionate. Mol Microbiol 27:477-92 (1998) PMID:9484901
